Disease: Aromatase excess syndrome
KEGG disease H00794
Category: Endocrine and metabolic disease

Aromatase excess syndrome (AEXS) is a rare disorder characterized by gynecomastia. Excessive expression of aromatase, an enzyme that plays a crucial role in the estrogen biosynthesis, causes pre- or peripubertal onset gynecomastia, advanced bone age such as early fusion of epiphyses, and short stature in affected males. Female patients experience premature breast development.

Genes
- CYP19A1 (gain of function) (cytochrome P450 family 19 subfamily A member 1)

Pathways
- Steroid hormone biosynthesis (hsa00140)

Networks
- Steroid hormone biosynthesis (nt06019)

Classification
- Human diseases in ICD-11 classification > 05 Endocrine, nutritional or metabolic diseases > Endocrine diseases > Certain disorders of puberty > 5A92  Peripheral precocious puberty
- Pathway-based classification of diseases > Lipid/glycolipid metabolism > nt06019  Steroid hormone biosynthesis

Cross-references
- ICD-11: 5A92
- MeSH: C000591739
- OMIM: 139300

References
- Fukami M et al. Aromatase excess syndrome: identification of cryptic duplications and deletions leading to gain of function of CYP19A1 and assessment of phenotypic determinants. J Clin Endocrinol Metab 96:E1035-43 (2011) doi:10.1210/jc.2011-0145
- Demura M et al. Regional rearrangements in chromosome 15q21 cause formation of cryptic promoters for the CYP19 (aromatase) gene. Hum Mol Genet 16:2529-41 (2007) doi:10.1093/hmg/ddm145
- Shozu M et al. Estrogen excess associated with novel gain-of-function mutations affecting the aromatase gene. N Engl J Med 348:1855-65 (2003) doi:10.1056/NEJMoa021559
